insC2D2CD2
Escherichia coli K-12 MG1655, RegulonDB 14.5

Location: 1467921-1469149, reverse strand
Promoter sequences: the transcription start is the capital letter

Genes in order:
1. insC2 (b1403): IS2 insertion element repressor InsA
2. insCD2 (None): IS2 element transposase InsAB'
3. insD2 (b1402): IS2 insertion element protein InsB

Transcription units:
- insC2, insD2, insCD2. Weak evidence.
